Npl (MGI:MGI:1921341)
GO-CAM causal activity model. Organism: Mus musculus.

Annotated activities:
- Npl has N-acetylneuraminate lyase activity [GO_REF:0000008]
Other statements:
- Npl has no recorded location [GO_REF:0000015]